Major pathways affected in cancer- and drug-induced cachexia
Cancer and Chemotherapy Contribute to Muscle Loss by Activating Common Signaling Pathways. Rafael Barreto, et al. Front Physiol. 2016;7:472. PMC5070123, F3

Major pathways affected in cancer- and drug-induced cachexia. (A) Proteins belonging to any metabolic pathway are indicated and classified as shown in color legend (right). Proteins up-regulated in almost one comparison (C26 vs. control or Folfiri vs. vehicle) are shown in red. All other proteins reported are down-regulated. (B) Structural proteins, calcium- and proteasome-associated proteins affected by either cancer or chemotherapy. (C) Number of proteins taking part to any of the major pathways affected in cancer- and chemotherapy-induced cachexia. Up-regulated proteins are reported in red, down-regulated proteins are shown in green.

Text mining of the figure suggests these Homo sapiens genes: FITM1, FABP4, ACADL, ACADM, AMPD1, GYS1, PYGM, PYGB, PYGL, PURA, ACSL1, ACADS, ALDOA, COPA, ETFA, ETFB, MT-CO2, ASPN, SNTA1, UBA1, UBE2N, OBSCN, FMOD, EHD2, FBN1, SYPL2, JPH1, JPH2, CASQ1, KRT82, KRT35, KRT81, KRT85, MYH1, MYH6, MYLK2, MYOM1, MYBPH, TPM1, PLEC, TPM3, TPM2, MYOZ3, FLNC, ACTN2, ACTN1, ACTN3, TMOD1, TMOD4, LUM, LMNA, PRELP
